Automatic matches of the figure's words to Homo sapiens gene names (unchecked): TRIO, RAC1, RUNX3

Caption: Reciprocal regulation of YAP activity by TRIO-RAC1 signaling and the Hippo pathway. RUNX3 interacts with YAP and TEAD4 to form a YAP-TEAD4-RUNX3 ternary complex. When TRIO-RAC signaling is activated, kinase activity of LATS is inhibited while YAP activity is increased. RUNX3 then dissociates from the ternary complex, resulting in the formation YAP-TEAD complex. When cell growth is inhibited, TEAD dissociates from the ternary complex through LATS-mediated YAP phosphorylation, resulting in the formation YAP-RUNX3 complex. Therefore, LATS1/2-mediated YAP phosphorylation not only inhibits YAP-TEAD complex, but also facilitates YAP-RUNX3 complex formation.
Paper: DNA binding partners of YAP/TAZ. Min-Kyu Kim, et al. BMB Rep. 2018 Mar;51(3):126-133. PMC5882219, F3
Pathway figure: Reciprocal regulation of YAP by TRIO-RAC1 signaling and the Hippo pathway
